PDE12 (Homo sapiens): relations recorded in Comparative Toxicogenomics Database
This database curates links between chemicals and genes. Its gene-to-gene pairs are inferred by rule, often only because both genes are linked to the same chemical, so the cited papers may not show a direct effect.

PDE12 changes the state of RNASEL [PMID 6162102, 6165080, 6284502, 7514601, 7680958, 7688298 and 11 more].
PDE12 has its expression controlled by NOG [PMID 27188386].
PDE12 has its state changed by OGA.
PDE12 is affected by 17beta-estradiol [PMID 25575267, 31614463]; 2,2',4,4'-Tetrabromodiphenyl ether [PMID 31675489]; 2,4,6-tribromophenol [PMID 31675489]; 2,4-dibromophenyl 2,4,6-tribromophenyl ether [PMID 31675489]; 2-methylcholine [PMID 21179406]; 3,3',5,5'-tetrabromobisphenol A [PMID 31675489]; 4,4'-sulfonyldiphenol [PMID 34186270]; FR900359 [PMID 37730182]; N(alpha)-methyl-L-tryptophan [PMID 31054353]; Resveratrol [PMID 23557933]; antiviral agent; aristolochic acid A [PMID 33212167]; atrazine [PMID 22378314]; benzo[a]pyrene [PMID 19770486, 26238291, 27901495]; bisphenol A [PMID 31675489, 34186270]; crocidolite asbestos [PMID 18687144]; cyclosporin A [PMID 25562108]; decabromodiphenyl ether [PMID 31675489]; deoxynivalenol [PMID 31863870, 35307453]; dorsomorphin [PMID 27188386]; doxorubicin [PMID 29803840]; enzyme inhibitor [PMID 23301498]; ivermectin [PMID 32959892]; perfluorooctanoic acid [PMID 26879310]; quercetin [PMID 21632981].
PDE12 is affected by valproic acid [PMID 23179753, 24383497, 25192806, 25979313, 26272509, 27188386].